Organism: Cereibacter sphaeroides (strain ATCC 17023 / DSM 158 / JCM 6121 / CCUG 31486 / LMG 2827 / NBRC 12203 / NCIMB 8253 / ATH 2.4.1.) (Rhodobacter sphaeroides)

Member: Spheroidene monooxygenase, gene crtA (RHOS4_18770), UniProt Q3J189, EC 1.14.15.9
  spheroidene + 4 reduced [2Fe-2S]-[ferredoxin] + 2 O2 + 4 H(+) => spheroiden-2-one + 4 oxidized [2Fe-2S]-[ferredoxin] + 3 H2O [RHEA:33027]
  spheroidene + 2 reduced [2Fe-2S]-[ferredoxin] + O2 + 2 H(+) => 2-hydroxyspheroidene + 2 oxidized [2Fe-2S]-[ferredoxin] + H2O [RHEA:49328]
  2-hydroxyspheroidene + 2 reduced [2Fe-2S]-[ferredoxin] + O2 + 2 H(+) => 2,2-dihydroxyspheroidene + 2 oxidized [2Fe-2S]-[ferredoxin] + H2O [RHEA:49332]
  2,2-dihydroxyspheroidene => spheroiden-2-one + H2O [RHEA:49336]
  Cofactors: heme
  Function: Involved in the biosynthesis of the carotenoid spheroidene (By similarity). Catalyzes the introduction of one keto group at the C-2 position of spheroidene (By similarity). In vitro, can use nonnative substrates and produce oxocarotenoids with a hydroxy and/or a keto group, derived from neurosporene, lycopene, 3,4-didehydrolycopene or 3,4,3',4'-tetradehydrolycopene (PubMed:20851979).
  Evidence for the pathway: by similarity
Member: Acyclic carotenoid 1,2-hydratase, gene crtC (RHOS4_18730), UniProt Q01670, EC 4.2.1.131
  rhodopin = all-trans-lycopene + H2O [RHEA:31607]
  1-hydroxy-all-trans-1,2-dihydro-neurosporene = all-trans-neurosporene + H2O [RHEA:54220]
Member: Hydroxyneurosporene desaturase, gene crtD (RHOS4_18720), UniProt Q01671, EC 1.3.99.27
  rhodopin + A = (3E)-3,4-didehydrorhodopin + AH2 [RHEA:30919] PMID:9393712
  Function: Catalyzes the introduction of C-3,4 double bonds into 1-hydroxyneurosporene (1-HO-Neu) to yield demethylspheroidene (DMS). It prefer the acyclic carotenoids such as 1-hydroxylycopene, and 1-hydroxy-gamma-carotene, whereas 1-hydroxy-3,4-didehydrolycopene and 1,1-dihydroxylycopene are much less effective.
Member: Demethylspheroidene O-methyltransferase, gene crtF (RHOS4_18700), UniProt P54906, EC 2.1.1.210
  demethylspheroidene + S-adenosyl-L-methionine = spheroidene + S-adenosyl-L-homocysteine + H(+) [RHEA:30903]
  Function: Methyltransferase that mediates the O-methylation of 1-hydroxy carotenoids. Converts hydroxyneurosporene to methoxyneurosporene or demethylspheroidene to spheroidene. Also able to produce spirilloxanthin (By similarity).

Pathway: spheroidene biosynthesis (carotenoid biosynthesis) in Cereibacter sphaeroides (strain ATCC 17023 / DSM 158 / JCM 6121 / CCUG 31486 / LMG 2827 / NBRC 12203 / NCIMB 8253 / ATH 2.4.1.) (Rhodobacter sphaeroides).
